mazdutide
Type: peptide, approved drug

Targets:
1. GLP-1 receptor [GLP1R] (agonist; pKi 7.6; human)
2. GLP-1 receptor [GLP1R] (agonist, full agonist; pEC50 7.6; human)
3. glucagon receptor [GCGR] (agonist; pKi 7.8; human)
4. glucagon receptor [GCGR] (agonist, full agonist; pEC50 8.1; human)